Reactions and enzymes of one metabolic pathway
1. L-threonine + NAD+ = L-2-amino-3-oxobutanoate + NADH + H+
   enzyme: L-threonine 3-dehydrogenase (EC 1.1.1.103) [Mus musculus Tdh; Escherichia coli K-12 yiaY, tdh; Bacillus subtilis subsp. subtilis str. 168 tdh]
   note: natural substrates
   ids: KEGG R01465; MetaCyc THREODEHYD-RXN; SABIO-RK 1641; BRENDA BR29169
2. (R)-1-aminopropan-2-ol + NAD+ = aminoacetone + NADH + H+
   enzyme: (R)-aminopropanol dehydrogenase (EC 1.1.1.75) [Escherichia coli K-12 gldA]
   note: natural substrates
   ids: KEGG R03759; MetaCyc AMINOPROPDEHYDROG-RXN; BRENDA BR29336
3. (R)-1-aminopropan-2-ol + ATP = H+ + (R)-1-amino-2-propanol O-2-phosphate + ADP
   enzyme: no enzyme assigned
   note: natural substrates
   ids: MetaCyc RXN-8627
4. L-2-amino-3-oxobutanoate = aminoacetone + CO2
   enzyme:  (EC SPONTANEOUS); spontaneous reaction (EC 0.0.0.0); 3-hydroxy acid dehydrogenase (EC 1.1.1.381) [Saccharomyces cerevisiae S288C YMR226C; Escherichia coli K-12 ydfG]
   note: spontaneous   second step of two-step reaction (see R10852, R10851+R03758); natural substrates
   ids: KEGG R03758; MetaCyc THREOSPON-RXN; BRENDA BR51333
Gene names in square brackets are Swiss-Prot proteins with that EC number.

Pathway: aminopropanol phosphate biosynthesis II (MetaCyc pathway; reactions matched in BKMS-react)